Reaction: O2 + 2-Oxoglutarate + Leucocyanidin <-> H2O + CO2 + Succinate + Taxifolin (SABIO-RK)
Pathways: Biosynthesis of secondary metabolites; Flavonoid biosynthesis; Metabolic pathways
KEGG Reaction: R05723